# Aspartic proteinase 3 (Aspartic proteinase 3 YPS1, YPS1, UniProt P32329)

Organism: Saccharomyces cerevisiae S288C
EC: 3.4.23.41

## Function
Aspartic protease; hyperglycosylated member of the yapsin family of proteases, attached to the plasma membrane via a glycosylphosphatidylinositol (GPI) anchor; involved in nutrient limitation-induced cleavage of the extracellular inhibitory domain of signaling mucin Msb2p, resulting in activation of the filamentous growth MAPK pathway; involved with other yapsins in the cell wall integrity response; role in KEX2-independent processing of the alpha factor precursor. - Yeast Genome

## Regulation
Aspartic proteinase 3 activates (+) Signaling mucin MSB2